Caption: Models for the retrotransposition cycle of retroelements. (A) The retrotransposition pathway of L1 retroelements. A functional full-length L1 element contains an internal promoter in the 5′ untranslated region (5′ UTR) that initiates transcription. This is followed by two long open reading frames, ORF1 and ORF2, required for retrotransposition in cis. A short 3′ UTR is followed immediately by a poly(A) tail, and the entire element is typically flanked by target site duplications. ORF1p and ORF2p preferentially associate with their own encoding RNAs (“cis preference”) to form a RNP complex in the cytoplasm as a retrotransposition intermediate, and are critical for retrotransposition by a “copy and paste”mechanism. L1 DNA synthesis in the nucleus is based on “target-primed reverse transcription (TPRT)” in which ORF2p nicks the target chromosomal DNA, and then uses the resultant 3′-OH to prime the reverse transcription of L1 RNA as a template. Human APOBEC3 proteins have been documented to associate with stress granules, Staufen granules, or P-bodies (gray enclosure); however, it appears that the inhibitory activity of human APOBEC3 proteins against L1 retrotransposition does not correlate with their P-body association.L1 genomic RNA and reverse-transcribed DNA are indicated by red and blue colors, respectively. (B) The retrotransposition pathway of LTR-type retrotransposons (or endogenous retroviruses, ERVs), e.g., murine IAP, MusD, and yeast Ty1. The life cycle of these ERVs includes the formation of virus-like particles (VLPs) that remain intracellular. Reverse transcription of ERVs genomic RNA occurring in the cytoplasm is called “extrachromosomally-primed reverse transcription (EPRT)”, and is a complicated, multistep process. Reverse-transcribed single-stranded DNA is thought to be sensitive to APOBEC-mediated deamination activity. The proviral copies that have escaped degradation can integrate, but exhibit G-to-A mutations that render them defective for subsequent rounds of retrotransposition. P-bodies can influence the life cycle of ERVs and HIV-1 in either a positive or negative manner. ERVs genomic RNA and reverse-transcribed DNA are indicated by red and blue colors, respectively.
Paper: Intrinsic immunity against retrotransposons by APOBEC cytidine deaminases. Atsushi Koito, et al. Front Microbiol. 2013;4:28. PMC3576619, F2
Pathway figure: Models for the retrotransposition cycle of retroelements
